Organism: Clostridium perfringens (strain SM101 / Type A)

Sub-pathway: carbamoyl phosphate from bicarbonate
Step 1 of 1: Carbamoyl phosphate synthase large chain, gene carB (CPR_2576), UniProt Q0SPY4, EC 6.3.4.16, 6.3.5.5
  hydrogencarbonate + L-glutamine + 2 ATP + H2O = carbamoyl phosphate + L-glutamate + 2 ADP + phosphate + 2 H(+) [RHEA:18633]
  hydrogencarbonate + NH4(+) + 2 ATP = carbamoyl phosphate + 2 ADP + phosphate + 2 H(+) [RHEA:18029]
  Cofactors: Mg(2+), Mn(2+)
  Function: Large subunit of the glutamine-dependent carbamoyl phosphate synthetase (CPSase). CPSase catalyzes the formation of carbamoyl phosphate from the ammonia moiety of glutamine, carbonate, and phosphate donated by ATP, constituting the first step of 2 biosynthetic pathways, one leading to arginine and/or urea and the other to pyrimidine nucleotides. The large subunit (synthetase) binds the substrates ammonia (free or transferred from glutamine from the small subunit), hydrogencarbonate and ATP and carries out an ATP-coupled ligase reaction, activating hydrogencarbonate by forming carboxy phosphate which reacts with ammonia to form carbamoyl phosphate.
  Evidence for the pathway: by sequence model

Pathway: L-arginine biosynthesis (amino-acid biosynthesis) in Clostridium perfringens (strain SM101 / Type A).
